K(+)(in) = K(+)(out)
Rhea reaction RHEA:29463 (part 2 of 2)

Left side:
- K(+) [potassium(1+)] (inside): CHEBI:29103; formula K, charge 1; SMILES [K+]
Right side:
- K(+) [potassium(1+)] (outside): CHEBI:29103; formula K, charge 1; SMILES [K+]
Reaction SMILES (left to right): [K+]>>[K+]
Status: approved, transport across a membrane, chemically balanced.
Cross-references: Reactome R-HSA-1013020.2; Reactome R-HSA-1296024.3; Reactome R-HSA-1296035.3; Reactome R-HSA-1296037.2; Reactome R-HSA-1296039.2; Reactome R-HSA-1296043.2; Reactome R-HSA-1296045.2; Reactome R-HSA-1296046.3; Reactome R-HSA-1296127.2; Reactome R-HSA-1296348.2; Reactome R-HSA-1299297.2; Reactome R-HSA-1299304.2; Reactome R-HSA-1299318.2; Reactome R-HSA-1299338.2; Reactome R-HSA-1299359.2; Reactome R-HSA-1369017.3; Reactome R-HSA-2534365.2; Reactome R-HSA-5577050.3; Reactome R-HSA-5577234.3; Reactome R-HSA-5577237.8; Reactome R-HSA-5578910.2; Reactome R-HSA-5678261.4; Reactome R-HSA-5683209.3; Reactome R-HSA-877187.2; Reactome R-HSA-9659554.2; Reactome R-HSA-9663752.2; Reactome R-HSA-9667761.2; Reactome R-HSA-9667809.2; Reactome R-HSA-9729870.2; Reactome R-HSA-9730521.2; Reactome R-HSA-9731072.2; Reactome R-HSA-9837835.1

- Mustela putorius furo (European domestic ferret) (Mustela furo): KCNA5, Potassium voltage-gated channel subfamily A member 5 (P79197; by similarity); CHRNA4, Neuronal acetylcholine receptor subunit alpha-4 (Q19AE6; by similarity); KCNA4, Potassium voltage-gated channel subfamily A member 4 (Q28527; experimental; PMID:7943383); KCND2, A-type voltage-gated potassium channel KCND2 (Q8HYZ1; by similarity)
- Octopus bimaculoides (California two-spotted octopus): OCBIM_22006518mg, Chemotactile receptor for terpenes 1 (A0A0L8FVQ9; experimental; PMID:37045917)
- Oryctolagus cuniculus (Rabbit): TMEM38A, Trimeric intracellular cation channel type A (A5A6S6; experimental; PMID:17611541); KCNJ11, ATP-sensitive inward rectifier potassium channel 11 (O02822; by similarity); TMEM109, Voltage-gated monoatomic cation channel TMEM109 (O77751; experimental; PMID:21381722); KCNJ2, Inward rectifier potassium channel 2 (P49656; experimental; PMID:8307148, PMID:9533862); KCNA5, Potassium voltage-gated channel subfamily A member 5 (P50638; experimental; PMID:7556635); KCND1, A-type voltage-gated potassium channel KCND1 (P59994; by similarity); KCND2, A-type voltage-gated potassium channel KCND2 (P59995; by similarity); VDAC2, Non-selective voltage-gated ion channel VDAC2 (P68003; by similarity); KCNA2, Potassium voltage-gated channel subfamily A member 2 (Q09081; experimental; PMID:11717161, PMID:19389710); CNGA2, Cyclic nucleotide-gated channel alpha-2 (Q28718; by similarity); KCNK1, Potassium channel subfamily K member 1 (Q5UE96; by similarity); Trpv1, Transient receptor potential cation channel subfamily V member 1 (Q6RX08; by similarity); KCNH2, Voltage-gated inwardly rectifying potassium channel KCNH2 (Q8WNY2; by similarity); KCNB2, Potassium voltage-gated channel subfamily B member 2 (Q95L11; by similarity); KCNMA1, Calcium-activated potassium channel subunit alpha-1 (Q9BG98; experimental; PMID:9362339); KCNQ1, Potassium voltage-gated channel subfamily KQT member 1 (Q9MYS6; by similarity); KCNB1, Potassium voltage-gated channel subfamily B member 1 (Q9MZ19; by similarity); HCN1, Potassium/sodium hyperpolarization-activated cyclic nucleotide-gated channel 1 (Q9MZS1; by similarity); VDAC3, Non-selective voltage-gated ion channel VDAC3 (Q9TT13; by similarity); VDAC1, Non-selective voltage-gated ion channel VDAC1 (Q9TT15; by similarity); KCND3, A-type voltage-gated potassium channel KCND3 (Q9TTT5; experimental; PMID:12122138); HCN4, Potassium/sodium hyperpolarization-activated cyclic nucleotide-gated channel 4 (Q9TV66; experimental; PMID:10212270, PMID:34166608)
- Oryza sativa subsp. japonica (Rice): HAK5, Potassium transporter 5 (Q5JK32; experimental; PMID:21084222, PMID:25157029); HKT2, Cation transporter HKT2;4 (Q8L4K5; experimental; PMID:20351263, PMID:21610181); HAK2, Probable potassium transporter 2 (Q942X8; experimental; PMID:21084222)
- Plasmodium berghei (strain Anka): PBANKA_1442000, Potassium channel K1 (A0A509AVL8; experimental; PMID:18434537, PMID:28864420)
- Rattus norvegicus (Rat): Cngb1, Cyclic nucleotide-gated channel beta-1 (A0A8I5ZN27; experimental; PMID:10377344); Tmem38a, Trimeric intracellular cation channel type A (A6ZIQ8; by similarity); Tmem150c, Transmembrane protein 150C (B5DFH9; by similarity); Cldn15, Claudin-15 (D3ZQJ0; by similarity); Kcnu1, Potassium channel subfamily U member 1 (D4A6Z8; by similarity); Kcnk6, Potassium channel subfamily K member 6 (G3V8R8; experimental; PMID:10887187, PMID:28381826); Kcnk4, Potassium channel subfamily K member 4 (G3V8V5; experimental; PMID:11374070, PMID:31630908); Kcnh2, Voltage-gated inwardly rectifying potassium channel KCNH2 (O08962; experimental; PMID:11212207, PMID:9664620); Asic3, Acid-sensing ion channel 3 (O35240; experimental; PMID:9368048); Trpv1, Transient receptor potential cation channel subfamily V member 1 (O35433; experimental; PMID:9349813); Kcnh7, Voltage-gated inwardly rectifying potassium channel KCNH7 (O54852; experimental; PMID:11212207, PMID:9390998); Kcnh6, Voltage-gated inwardly rectifying potassium channel KCNH6 (O54853; experimental; PMID:11212207, PMID:9390998); Kcnk3, Potassium channel subfamily K member 3 (O54912; experimental; PMID:10725353, PMID:14678492, PMID:15282272, PMID:9437008); Kcnj14, ATP-sensitive inward rectifier potassium channel 14 (O70596; experimental; PMID:9592090); Kcnj13, Inward rectifier potassium channel 13 (O70617; by similarity); Kcnq2, Potassium voltage-gated channel subfamily KQT member 2 (O88943; experimental; PMID:11038262); Kcnq3, Potassium voltage-gated channel subfamily KQT member 3 (O88944; by similarity); Kcnh3, Voltage-gated inwardly rectifying potassium channel KCNH3 (O89047; experimental; PMID:9824707); Chrna3, Neuronal acetylcholine receptor subunit alpha-3 (P04757; by similarity); Chrna4, Neuronal acetylcholine receptor subunit alpha-4 (P09483; by similarity); Chrne, Acetylcholine receptor subunit epsilon (P09660; by similarity); Kcna1, Potassium voltage-gated channel subfamily A member 1 (P10499; experimental; PMID:22206926, PMID:2348860, PMID:23725331, PMID:2539643, PMID:8038169); Chrna2, Neuronal acetylcholine receptor subunit alpha-2 (P12389; by similarity); Chrnb2, Neuronal acetylcholine receptor subunit beta-2 (P12390; by similarity); Chrnb3, Neuronal acetylcholine receptor subunit beta-3 (P12391; by similarity); Chrnb4, Neuronal acetylcholine receptor subunit beta-4 (P12392; by similarity); Kcna3, Potassium voltage-gated channel subfamily A member 3 (P15384; experimental; PMID:19773357, PMID:2351830, PMID:2361015, PMID:2555158, PMID:27802162, PMID:32370164, PMID:8774427); Kcna4, Potassium voltage-gated channel subfamily A member 4 (P15385; experimental; PMID:2348860, PMID:2384173, PMID:2555158); Kcnb1, Potassium voltage-gated channel subfamily B member 1 (P15387; experimental; PMID:12065754, PMID:12560340, PMID:1875913, PMID:2206531, PMID:2770868, PMID:7576642, PMID:8083226, PMID:8978827, PMID:9351973, PMID:9362476, PMID:9565597); Kcna6, Potassium voltage-gated channel subfamily A member 6 (P17659; experimental; PMID:15618540, PMID:1993474); Chrng, Acetylcholine receptor subunit gamma (P18916; by similarity); Kcna5, Potassium voltage-gated channel subfamily A member 5 (P19024; experimental; PMID:15618540, PMID:2361015); Gria1, Glutamate receptor 1 (P19490; experimental; PMID:11773314, PMID:1709304); Chrna5, Neuronal acetylcholine receptor subunit alpha-5 (P20420; by similarity); Kcnc2, Voltage-gated potassium channel KCNC2 (P22462; experimental; PMID:10482766, PMID:11281123, PMID:14679187, PMID:1879548, PMID:2367536, PMID:7643197, PMID:8120636); Chrna1, Acetylcholine receptor subunit alpha (P25108; by similarity); Chrnb1, Acetylcholine receptor subunit beta (P25109; by similarity); Chrnd, Acetylcholine receptor subunit delta (P25110; by similarity); Kcnc1, Voltage-gated potassium channel KCNC1 (P25122; experimental; PMID:10482766, PMID:1378392, PMID:14679187, PMID:2023941); Aqp1, Aquaporin-1 (P29975; by similarity); Grin1, Glutamate receptor ionotropic, NMDA 1 (P35439; by similarity); Kcnj1, ATP-sensitive inward rectifier potassium channel 1 (P35560; experimental; PMID:7680431, PMID:9015377, PMID:9486652); Htr3a, 5-hydroxytryptamine receptor 3A (P35563; by similarity); Chrna6, Neuronal acetylcholine receptor subunit alpha-6 (P43143; by similarity); Chrna9, Neuronal acetylcholine receptor subunit alpha-9 (P43144; experimental; PMID:10713500); P2rx1, P2X purinoceptor 1 (P47824; by similarity); Kcnj5, G protein-activated inward rectifier potassium channel 4 (P48548; experimental; PMID:7877685); Kcnj6, G protein-activated inward rectifier potassium channel 2 (P48550; experimental; PMID:7601286, PMID:9486652); P2rx2, P2X purinoceptor 2 (P49653; experimental; PMID:8961184); Kcnj10, ATP-sensitive inward rectifier potassium channel 10 (P49655; experimental; PMID:20807765, PMID:7608203); P2rx4, P2X purinoceptor 4 (P51577; by similarity); Kcnj12, ATP-sensitive inward rectifier potassium channel 12 (P52188; by similarity); Kcnj4, Inward rectifier potassium channel 4 (P52190; experimental; PMID:7624316, PMID:7796907); Kcnj16, Inward rectifier potassium channel 16 (P52191; experimental; PMID:20807765); Asic1, Acid-sensing ion channel 1 (P55926; experimental; PMID:11448963, PMID:9062189); Panx1, Pannexin-1 (P60570; by similarity); Kcna2, Potassium voltage-gated channel subfamily A member 2 (P63142; experimental; PMID:1715584, PMID:2555158, PMID:7544443, PMID:9635436); Kcnj3, G protein-activated inward rectifier potassium channel 1 (P63251; experimental; PMID:8234283, PMID:8355805); Kcnn2, Small conductance calcium-activated potassium channel protein 2 (P70604; experimental; PMID:11325723, PMID:20562108, PMID:21422289, PMID:8781233, PMID:9774106); Kcnn3, Small conductance calcium-activated potassium channel protein 3 (P70605; experimental; PMID:11245600, PMID:11533126); Kcnn1, Small conductance calcium-activated potassium channel protein 1 (P70606; by similarity); Kcnj11, ATP-sensitive inward rectifier potassium channel 11 (P70673; experimental; PMID:8607800); Vdac2, Non-selective voltage-gated ion channel VDAC2 (P81155; by similarity); Cnga2, Cyclic nucleotide-gated channel alpha-2 (Q00195; experimental; PMID:10377344, PMID:1697649); Grin2a, Glutamate receptor ionotropic, NMDA 2A (Q00959; by similarity); Grin2b, Glutamate receptor ionotropic, NMDA 2B (Q00960; by similarity); Grin2c, Glutamate receptor ionotropic, NMDA 2C (Q00961; by similarity); Kcnc3, Voltage-gated potassium channel KCNC3 (Q01956; experimental; PMID:1381835); Chrna7, Neuronal acetylcholine receptor subunit alpha-7 (Q05941; by similarity); Piezo1, Piezo-type mechanosensitive ion channel component 1 (Q0KL00; by similarity); Ccdc51, Mitochondrial potassium channel (Q5PPN7; by similarity); Cldn19, Claudin-19 (Q5QT56; by similarity); Grin2d, Glutamate receptor ionotropic, NMDA 2D (Q62645; by similarity); Kcnd3, A-type voltage-gated potassium channel KCND3 (Q62897; experimental; PMID:17057713, PMID:8734615, PMID:8831489, PMID:9001401, PMID:9450548); Cnga1, Cyclic nucleotide-gated channel alpha-1 (Q62927; by similarity); Asic2, Acid-sensing ion channel 2 (Q62962; experimental; PMID:8631835, PMID:9360943, PMID:9368048); Kcnma1, Calcium-activated potassium channel subunit alpha-1 (Q62976; experimental; PMID:10651830); Kcnb2, Potassium voltage-gated channel subfamily B member 2 (Q63099; experimental; PMID:1550672, PMID:20202934, PMID:9305895); Kcnh1, Voltage-gated delayed rectifier potassium channel KCNH1 (Q63472; experimental; PMID:24495567, PMID:27516594, PMID:31490124, PMID:7925287, PMID:9400421); Kcnj9, G protein-activated inward rectifier potassium channel 3 (Q63511; by similarity); Kcnj8, ATP-sensitive inward rectifier potassium channel 8 (Q63664; experimental; PMID:7890693); Kcnc4, Voltage-gated potassium channel KCNC4 (Q63734; experimental; PMID:12592408, PMID:1378392, PMID:1840526); Kcnd2, A-type voltage-gated potassium channel KCND2 (Q63881; experimental; PMID:12451113, PMID:12754210, PMID:14980206, PMID:15452711, PMID:15485870, PMID:15671030, PMID:16123112, PMID:16207878, PMID:16820361, PMID:17026528, PMID:1722463, PMID:17582333, PMID:18276729, PMID:1840649, PMID:19901547, PMID:20045463, PMID:9058605, PMID:9093524); Kcnj2, Inward rectifier potassium channel 2 (Q64273; experimental; PMID:7603835, PMID:9486652); Cnga4, Cyclic nucleotide-gated channel alpha-4 (Q64359; experimental; PMID:10377344); P2rx7, P2X purinoceptor 7 (Q64663; by similarity); Tmem38b, Trimeric intracellular cation channel type B (Q68FV1; by similarity); Tmem175, Endosomal/lysosomal proton channel TMEM175 (Q6AY05; by similarity); Tmem109, Voltage-gated monoatomic cation channel TMEM109 (Q6AYQ4; by similarity); Kcnk18, Potassium channel subfamily K member 18 (Q6Q1P3; experimental; PMID:16192517); Trpa1, Transient receptor potential cation channel subfamily A member 1 (Q6RI86; by similarity); Kcnt2, Potassium channel subfamily T member 2 (Q6UVM4; experimental; PMID:14684870, PMID:29069600); Trpm8, Transient receptor potential cation channel subfamily M member 8 (Q8R455; experimental; PMID:11882888); Cldn16, Claudin-16 (Q91Y55; by similarity); Kcnj15, ATP-sensitive inward rectifier potassium channel 15 (Q91ZF1; experimental; PMID:11804844); Kcnk2, Potassium channel subfamily K member 2 (Q920B6; experimental; PMID:16248991, PMID:19571146, PMID:24196565, PMID:26919430, PMID:31630908); Kcnh5, Voltage-gated delayed rectifier potassium channel KCNH5 (Q9EPI9; experimental; PMID:10594062, PMID:10882483); Clic5, Chloride intracellular channel protein 5 (Q9EPT8; by similarity); Cnga3, Cyclic nucleotide-gated channel alpha-3 (Q9ER33; experimental; PMID:11387380); Kcnk13, Potassium channel subfamily K member 13 (Q9ERS0; experimental; PMID:11060316); Kcnk12, Potassium channel subfamily K member 12 (Q9ERS1; by similarity); Kcnk9, Potassium channel subfamily K member 9 (Q9ES08; experimental; PMID:10734076, PMID:11875121, PMID:14678492, PMID:15282272); Trpm4, Transient receptor potential cation channel subfamily M member 4 (Q9ESQ5; experimental; PMID:16966582); Kcnk10, Potassium channel subfamily K member 10 (Q9JIS4; experimental; PMID:10747911); Htr3b, 5-hydroxytryptamine receptor 3B (Q9JJ16; by similarity); Kcnq4, Potassium voltage-gated channel subfamily KQT member 4 (Q9JK96; by similarity); Hcn4, Potassium/sodium hyperpolarization-activated cyclic nucleotide-gated channel 4 (Q9JKA7; by similarity); Hcn3, Potassium/sodium hyperpolarization-activated cyclic nucleotide-gated channel 3 (Q9JKA8; by similarity); Hcn2, Potassium/sodium hyperpolarization-activated cyclic nucleotide-gated channel 2 (Q9JKA9; experimental; PMID:21796099); Hcn1, Potassium/sodium hyperpolarization-activated cyclic nucleotide-gated channel 1 (Q9JKB0; by similarity); Chrna10, Neuronal acetylcholine receptor subunit alpha-10 (Q9JLB5; by similarity); Kcnh8, Voltage-gated delayed rectifier potassium channel KCNH8 (Q9QWS8; experimental; PMID:9714851); Kcnn4, Intermediate conductance calcium-activated potassium channel protein 4 (Q9QYW1; experimental; PMID:10532960); Asic5, Bile acid-sensitive ion channel (Q9R0W5; experimental; PMID:10457052, PMID:27679529); Kcnh4, Voltage-gated delayed rectifier potassium channel KCNH4 (Q9R1T9; experimental; PMID:9824707); Vdac3, Non-selective voltage-gated ion channel VDAC3 (Q9R1Z0; by similarity); Trpv2, Transient receptor potential cation channel subfamily V member 2 (Q9WUD2; experimental; PMID:10201375); Kcnq1, Potassium voltage-gated channel subfamily KQT member 1 (Q9Z0N7; by similarity); Kcnt1, Potassium channel subfamily T member 1 (Q9Z258; experimental; PMID:12628167, PMID:14684870); Vdac1, Non-selective voltage-gated ion channel VDAC1 (Q9Z2L0; by similarity); Kcnk1, Potassium channel subfamily K member 1 (Q9Z2T2; experimental; PMID:19571146)
- Saccharomyces cerevisiae (strain ATCC 204508 / S288c) (Baker's yeast): KCH1, Low affinity K(+) transporter 1 (P47114; physiological direction right-to-left; experimental; PMID:23204190); PRM6, Pheromone-regulated membrane protein 6 (Q04705; physiological direction right-to-left; experimental; PMID:23204190)
- Sepioloidea lineolata (Striped pyjama squid): CRB1, Chemotactile receptor for bitter tastants 1 (C0HMF8; experimental; PMID:37045917)
- Sus scrofa (Pig): KCNJ5, G protein-activated inward rectifier potassium channel 4 (O02670; curator inference; PMID:8834003); KCNJ2, Inward rectifier potassium channel 2 (O18839; by similarity); KCNMA1, Calcium-activated potassium channel subunit alpha-1 (O18866; by similarity); KCNB1, Potassium voltage-gated channel subfamily B member 1 (O18868; by similarity); KCNN3, Small conductance calcium-activated potassium channel protein 3 (P58392; experimental; PMID:11877319); VDAC3, Non-selective voltage-gated ion channel VDAC3 (Q29380; by similarity); AQP1, Aquaporin-1 (Q6PQZ1; by similarity); VDAC2, Non-selective voltage-gated ion channel VDAC2 (Q9MZ15; by similarity); VDAC1, Non-selective voltage-gated ion channel VDAC1 (Q9MZ16; by similarity); KCNQ1, Potassium voltage-gated channel subfamily KQT member 1 (Q9TTJ7; by similarity); KCNH2, Voltage-gated inwardly rectifying potassium channel KCNH2 (Q9TUI4; by similarity)
- Xenopus laevis (African clawed frog): grin1, Glutamate receptor ionotropic, NMDA 1 (A0A1L8F5J9; by similarity); grin2b, Glutamate receptor ionotropic, NMDA 2B (A7XY94; by similarity); grin2a, Glutamate receptor ionotropic, NMDA 2A (B7ZSK1; by similarity); chrng, Acetylcholine receptor subunit gamma (P05376; by similarity); chrna1-b, Acetylcholine receptor subunit alpha-1-B (P05377; by similarity); chrnd, Acetylcholine receptor subunit delta (P09628; by similarity); chrna1-a, Acetylcholine receptor subunit alpha-1-A (P22456; by similarity); kcna2, Potassium voltage-gated channel subfamily A member 2 (P22739; experimental; PMID:2223094); chrnb1, Acetylcholine receptor subunit beta (P49579; by similarity); chrne, Acetylcholine receptor subunit epsilon (P49580; by similarity); kcnq1, Potassium voltage-gated channel subfamily KQT member 1 (P70057; by similarity); vdac2, Non-selective voltage-gated ion channel VDAC2 (P81004; by similarity); tmem38b-a, Trimeric intracellular cation channel type B-A (Q3KQE5; by similarity); tmem38b-b, Trimeric intracellular cation channel type B-B (Q6GN30; experimental; PMID:30770441); tmem38a, Trimeric intracellular cation channel type A (Q7ZY07; by similarity); kcnma1, Calcium-activated potassium channel subunit alpha-1 (Q90ZC7; experimental; PMID:12867527)
- Callithrix jacchus (White-tufted-ear marmoset) (Simia Jacchus): MCOLN3, Mucolipin-3 (F6RG56; by similarity)
- Carassius auratus (Goldfish): chrna3, Neuronal acetylcholine receptor subunit alpha-3 (P18845; by similarity); chrnb2, Neuronal acetylcholine receptor subunit beta-2 (P19370; by similarity)
- Chryseobacterium sp. (strain P1-3): HX13_20290, Potassium channel HX13_20290 (A0A086F3E3; curator inference; PMID:26317472)
- Crocidura russula (Greater white-toothed shrew): CHRNA1, Acetylcholine receptor subunit alpha (P54248; by similarity)
- Electrophorus electricus (Electric eel) (Gymnotus electricus): chrna1, Acetylcholine receptor subunit alpha (P09688; by similarity); chrnb1, Acetylcholine receptor subunit beta (P09689; by similarity); chrnd, Acetylcholine receptor subunit delta (P09691; by similarity); chrng, Acetylcholine receptor subunit gamma (P09692; by similarity)
- Erinaceus concolor (Eastern European hedgehog) (Erinaceus roumanicus): CHRNA1, Acetylcholine receptor subunit alpha (P54249; by similarity)
- Felis catus (Cat) (Felis silvestris catus): KCNQ1, Potassium voltage-gated channel subfamily KQT member 1 (O97531; by similarity); CHRNA1, Acetylcholine receptor subunit alpha (P54250; by similarity)
- Herpestes ichneumon (Egyptian mongoose): CHRNA1, Acetylcholine receptor subunit alpha (P54251; by similarity)
- Macaca fascicularis (Crab-eating macaque) (Cynomolgus monkey): KCNU1, Potassium channel subfamily U member 1 (A5LFX5; by similarity); GRIA1, Glutamate receptor 1 (Q38PU8; by similarity); MCOLN1, Mucolipin-1 (Q60HE8; by similarity)
- Macaca mulatta (Rhesus macaque): KCNMA1, Calcium-activated potassium channel subunit alpha-1 (O18867; by similarity); KCNJ2, Inward rectifier potassium channel 2 (P63253; by similarity); CHRNA7, Neuronal acetylcholine receptor subunit alpha-7 (Q866A2; by similarity)
- Meleagris gallopavo (Wild turkey): VDAC2, Non-selective voltage-gated ion channel VDAC2 (P82013; by similarity)
- Mesocricetus auratus (Golden hamster): KCNJ6, G protein-activated inward rectifier potassium channel 2 (P49658; by similarity); VDAC2, Non-selective voltage-gated ion channel VDAC2 (P86223; by similarity); KCNJ4, Inward rectifier potassium channel 4 (Q64198; by similarity)
- Naja naja (Indian cobra): CHRNA1, Acetylcholine receptor subunit alpha (P14143; by similarity)
- Natrix tessellata (Dice snake) (Coronella tessellata): CHRNA1, Acetylcholine receptor subunit alpha (P14144; by similarity)
- Oncorhynchus mykiss (Rainbow trout) (Salmo gairdneri): kcna2, Potassium voltage-gated channel subfamily A member 2 (Q9I830; by similarity)
- Opsanus tau (Oyster toadfish) (Gadus tau): asic1, Acid-sensing ion channel 1 (Q7T1N4; curator inference; PMID:12947112)
- Oryzias latipes (Japanese rice fish) (Japanese killifish): CALHM1, Calcium homeostasis modulator 1 (H2MCM1; by similarity)
- Ovis aries (Sheep): VDAC1, Non-selective voltage-gated ion channel VDAC1 (A0A6P7EFR0; by similarity); AQP1, Aquaporin-1 (P56401; by similarity)
- Pan troglodytes (Chimpanzee): GRIN2A, Glutamate receptor ionotropic, NMDA 2A (Q5IS45; by similarity); CHRNA5, Neuronal acetylcholine receptor subunit alpha-5 (Q5IS51; by similarity); CHRNA2, Neuronal acetylcholine receptor subunit alpha-2 (Q5IS52; by similarity); CHRNB3, Neuronal acetylcholine receptor subunit beta-3 (Q5IS75; by similarity); CHRNA6, Neuronal acetylcholine receptor subunit alpha-6 (Q5IS76; by similarity); CHRNA4, Neuronal acetylcholine receptor subunit alpha-4 (Q5IS77; by similarity)
- Plasmodium falciparum (isolate 3D7): K1, Potassium channel K1 (Q8I5E6; by similarity)
- Pongo abelii (Sumatran orangutan) (Pongo pygmaeus abelii): KCNJ6, G protein-activated inward rectifier potassium channel 2 (Q5NVJ6; by similarity); VDAC3, Non-selective voltage-gated ion channel VDAC3 (Q5R7V4; by similarity); AQP1, Aquaporin-1 (Q5R819; by similarity); CLDN10, Claudin-10 (Q5R8E5; by similarity); KCNK1, Potassium channel subfamily K member 1 (Q5RD07; by similarity); PANX1, Pannexin-1 (Q5REE3; by similarity)
- Squalus acanthias (Spiny dogfish): KCNQ1, Potassium voltage-gated channel subfamily KQT member 1 (O73925; by similarity)
- Streptomyces collinus (strain DSM 40733 / Tue 365): B446_29190, Potassium channel B446_29190 (S5VBU1; curator inference; PMID:26317472)
- Tetronarce californica (Pacific electric ray) (Torpedo californica): CHRNA1, Acetylcholine receptor subunit alpha (P02710; by similarity); CHRNB1, Acetylcholine receptor subunit beta (P02712; by similarity); CHRNG, Acetylcholine receptor subunit gamma (P02714; by similarity); chrnd, Acetylcholine receptor subunit delta (P02718; by similarity)
- Torpedo marmorata (Marbled electric ray): CHRNA1, Acetylcholine receptor subunit alpha (P02711; by similarity)
- Xenopus tropicalis (Western clawed frog) (Silurana tropicalis): tmem87a, Golgi-pH regulating cation channel (Q28EW0; by similarity); tmem38b, Trimeric intracellular cation channel type B (Q28FA9; by similarity); tmem38a, Trimeric intracellular cation channel type A (Q6P8F8; by similarity)

Literature: PMID:7512693, PMID:23204190, PMID:11387380, PMID:12815043
